Organism: Streptococcus suis 05ZYH33
Source: RegPrecise 3
Regulator type: RNA regulatory element
Size: 3 genes in 1 operons
Method: comparative genomics reconstruction; positions are relative to the first gene's start codon

Regulated operons:
- infC-rpmI-rplT. Element: TTGAGAAAAGCAGAA... at -170 (score 66.7). Genes: infC (SSU05_1270): Translation initiation factor 3; rpmI (SSU05_1269): LSU ribosomal protein L35p; rplT (SSU05_1268): LSU ribosomal protein L20p.

Regulon: L20_leader regulon
Biological process: Ribosome biogenesis
Regulator family: RF00558
Regulog: L20_leader - Streptococcaceae
